HNRNPA1P7 (Homo sapiens): relations recorded in Comparative Toxicogenomics Database

HNRNPA1P7 is affected by Arsenic Trioxide [PMID 25555879]; L-ascorbic acid [PMID 25555879]; chloropicrin [PMID 26352163].